Organism: Bos taurus
Type: enzyme
General function: Involved in inward rectifier potassium channel activity
Specific function: Probably participates in establishing action potential waveform and excitability of neuronal and muscle tissues. Inward rectifier potassium channels are characterized by a greater tendency to allow potassium to flow into the cell rather than out of it. Their voltage dependence is regulated by the concentration of extracellular potassium; as external potassium is raised, the voltage range of the channel opening shifts to more positive voltages. The inward rectification is mainly due to the blockage of outward current by internal magnesium. Can be blocked by extracellular barium and cesium

Pathways:
Muscle/Heart Contraction (SMP0119378)

Associated metabolites:
Potassium

Protein: Inward rectifier potassium channel 2 (gene KCNJ2, UniProt O19182, BMDBP02639)